Relations of Homo sapiens SPEN in Comparative Toxicogenomics Database, through Pathway Commons
Gene-to-gene relations here were derived automatically, often by joining two papers through a shared chemical. They need not mean that one gene acts on the other.

SPEN has its expression controlled by PPARA [PMID 19710929].
SPEN has its state changed by AQP7 [PMID 11972053, 32406909]; AQP9 [PMID 11972053, 19341753, 32406909]; AS3MT [PMID 28537708, 32406909]; CTSL [PMID 23968587, 32406909]; GSTO1 [PMID 16930657, 32406909]; OGA; PNP [PMID 12928150, 19248796, 32406909]; SLCO1B1 [PMID 16479312, 32406909].
SPEN is affected by 17beta-estradiol [PMID 31614463]; 2-methylcholine [PMID 21179406]; 3',5'-cyclic UMP; 3,3',5-triiodo-L-thyronine [PMID 23397585]; 4,4'-sulfonyldiphenol [PMID 31601247]; Arsenic [PMID 25304211]; CGP 52608 [PMID 28238834]; Delta(9)-tetrahydrocannabinol [PMID 16597638]; FR900359 [PMID 37730182]; N,N,N',N'-tetrakis(2-pyridylmethyl)ethylenediamine [PMID 12756304]; Selenium [PMID 19244175]; Vitamin E [PMID 19244175]; aflatoxin B1 [PMID 27153756]; aristolochic acid A [PMID 33212167]; arsenite(3-) [PMID 32406909]; benzo[a]pyrene [PMID 27901495]; benzo[a]pyrene diol epoxide I [PMID 19150397, 20018196, 20382639]; caffeine [PMID 35688186]; cisplatin [PMID 27594783]; copper(II) sulfate [PMID 19549813]; coumarin [PMID 35688186]; crocidolite asbestos [PMID 29523930]; dicrotophos [PMID 28302478]; doxorubicin [PMID 29803840]; enzalutamide [PMID 30940724].
SPEN is affected by enzyme inhibitor [PMID 23301498]; formaldehyde [PMID 17938736, 20655997, 27905399]; phenobarbital [PMID 19159669]; picoxystrobin [PMID 33512557]; pirinixic acid [PMID 19710929]; potassium dichromate [PMID 23718831]; ribonucleotide; rotenone [PMID 33512557]; testosterone enanthate [PMID 17440010]; thimerosal [PMID 27188386]; tunicamycin [PMID 29453283]; urethane [PMID 28818685]; valproic acid [PMID 24935251]; vorinostat [PMID 27188386].
SPEN is in a complex with G3BP1; RORA.